Organism: Bacillus subtilis subsp. subtilis str. 168
Source: Abasy Atlas

Activated targets (5):
- levE (BSU27060), PTS system fructose-specific transporter subunit IIB: weak evidence
- levG (BSU27040), PTS system fructose transporter subunit IID: weak evidence
- levF (BSU27050), PTS system fructose transporter subunit IIC: weak evidence
- sacC (BSU27030), levanase: weak evidence
- levD (BSU27070), PTS system fructose transporter subunit IIA: weak evidence

Regulon: levR regulon
Regulator gene: BSU27080, transcriptional regulator (NifA/NtrC family)
